Essential pentosuria

Organism: Homo sapiens
Source: Reactome R-HSA-5662853

Essential pentosuria, the excretion in the urine of high levels of L-xylulose, is a benign autosomal recessive trait found in Ashkenazi Jewish and Lebanese populations. It is due to mutations that inactivate DXCR (L-xylulose reductase) and thus prevent the conversion of L-xylulose to xylitol in the glucuronate pathway (Pierce et al. 2011; Wang & van Eys 1970).
References, PMID: 4392213, 22042873

Part of: Diseases of carbohydrate metabolism

Steps:

(1) Defective DCXR does not reduce L-xylulose to xylitol
Failed reaction: it does not take place, and no products form. Normal inputs: NADPH + L-xylulose + H+
Takes place in: cytosol
Defective catalyst: DCXR H195Tfs*7 [plasma membrane], lacking its normal L-xylulose reductase (NADPH) activity (EC 1.1.1.10)
Mutations that inactivate DCXR block the conversion of L-xylulose to xylitol. The two mutant alleles that have been characterized by DNA sequencing would encode truncated mRNAs and encode no detectable protein product. One of these mutant alleles, DCXR c.583?C, is annotated here (Pierce et al. 2011; Wang & van Eys 1970).
Where:
  DCXR H195Tfs*7: with Replacement of residues 195 to 201 by TRPRLC
References, PMID: 4392213, 22042873

Participating genes (1): DCXR